Steroidogenic factor 1 (gene NR5A1, UniProt Q04752, BMDBP02675)

Organism: Bos taurus
Type: enzyme
General function: Cell cycle control, cell division, chromosome partitioning
Specific function: Transcriptional activator. Seems to be essential for sexual differentiation and formation of the primary steroidogenic tissues. Binds to the Ad4 site found in the promoter region of steroidogenic P450 genes such as CYP11A, CYP11B and CYP21B. Also regulates the AMH/Muellerian inhibiting substance gene as well as the AHCH and STAR genes. 5'-YCAAGGYC-3' and 5'-RRAGGTCA-3' are the consensus sequences for the recognition by NR5A1. The SFPQ-NONO-NR5A1 complex binds to the CYP17 promoter and regulates basal and cAMP-dependent transcriptional activity. Binds phospholipids with a phosphatidylinositol (PI) headgroup, in particular PI(3,4)P2 and PI(3,4,5)P3. Activated by the phosphorylation of NR5A1 by HIPK3 leading to increased steroidogenic gene expression upon cAMP signaling pathway stimulation (By similarity).

Associated metabolites
Epinephrine